rutacarpine
Homo sapiens, Comparative Toxicogenomics Database, MeSH C560377

Rutacarpine results in increased phosphorylation of protein:
- AKT1, CAMK2A, MAPK1, MAPK3 (PMID 28025122)

Rutacarpine results in increased expression of mRNA:
- HMOX1, NQO1 (PMID 28025122)

Rutacarpine results in increased expression of protein:
- HMOX1 (PMID 28025122)

Rutacarpine affects the localization of protein:
- NFE2L2 (PMID 28025122)

Interactions in context:
- 1,2-bis(2-aminophenoxy)ethane N,N,N',N'-tetraacetic acid acetoxymethyl ester inhibits the reaction [rutacarpine results in increased phosphorylation of AKT1 protein] (PMID 28025122)
- KN 93 inhibits the reaction [rutacarpine results in increased phosphorylation of AKT1 protein] (PMID 28025122)
- N-(3-methoxyphenyl)-4-chlorocinnamanilide inhibits the reaction [rutacarpine results in increased phosphorylation of AKT1 protein] (PMID 28025122)
- W 7 inhibits the reaction [rutacarpine results in increased phosphorylation of AKT1 protein] (PMID 28025122)
- 1,2-bis(2-aminophenoxy)ethane N,N,N',N'-tetraacetic acid acetoxymethyl ester inhibits the reaction [rutacarpine results in increased phosphorylation of CAMK2A protein] (PMID 28025122)
- KN 93 inhibits the reaction [rutacarpine results in increased phosphorylation of CAMK2A protein] (PMID 28025122)
- N-(3-methoxyphenyl)-4-chlorocinnamanilide inhibits the reaction [rutacarpine results in increased phosphorylation of CAMK2A protein] (PMID 28025122)
- W 7 inhibits the reaction [rutacarpine results in increased phosphorylation of CAMK2A protein] (PMID 28025122)
- 1,2-bis(2-aminophenoxy)ethane N,N,N',N'-tetraacetic acid acetoxymethyl ester inhibits the reaction [rutacarpine results in increased expression of HMOX1 mRNA] (PMID 28025122)
- 1,2-bis(2-aminophenoxy)ethane N,N,N',N'-tetraacetic acid acetoxymethyl ester inhibits the reaction [rutacarpine results in increased expression of HMOX1 protein] (PMID 28025122)
- 2-(4-morpholinyl)-8-phenyl-4H-1-benzopyran-4-one inhibits the reaction [rutacarpine results in increased expression of HMOX1 mRNA] (PMID 28025122)
- 2-(4-morpholinyl)-8-phenyl-4H-1-benzopyran-4-one inhibits the reaction [rutacarpine results in increased expression of HMOX1 protein] (PMID 28025122)
- KN 93 inhibits the reaction [rutacarpine results in increased expression of HMOX1 mRNA] (PMID 28025122)
- KN 93 inhibits the reaction [rutacarpine results in increased expression of HMOX1 protein] (PMID 28025122)
- N-(3-methoxyphenyl)-4-chlorocinnamanilide inhibits the reaction [rutacarpine results in increased expression of HMOX1 mRNA] (PMID 28025122)
- NFE2L2 protein affects the reaction [rutacarpine results in increased expression of HMOX1 protein] (PMID 28025122)
- rutacarpine promotes the reaction [NFE2L2 protein binds to HMOX1 promoter] (PMID 28025122)
- W 7 inhibits the reaction [rutacarpine results in increased expression of HMOX1 mRNA] (PMID 28025122)
